# APOBEC3G (apolipoprotein B mRNA editing enzyme catalytic subunit 3G)

Organism: Homo sapiens
Source: PhosphoSitePlus regulatory sites

Modified sites with a known effect (6):
- T32 phosphorylation: PILSRRNtVWLCYEV | domain NAD2 | function: activity, induced; molecular association, regulation; protein conformation | note: promotes APOBEC3G anti-viral activity, by inhibiting binding to HIV-1 viral infectivity factor and its subsequent ubiquitination and degradation | PMID 18836454
- T218 phosphorylation: WVRGRHEtYLCYEVE | domain NAD2 | function: enzymatic activity, inhibited | PMID 21659520
- K297 ubiquitylation: SCAQEMAkFISKNKH | domain NAD2 | function: protein degradation | PMID 19887642
- K301 ubiquitylation: EMAKFISkNKHVSLC | domain NAD2 | function: protein degradation | PMID 19887642
- K303 ubiquitylation: AKFISKNkHVSLCIF | domain NAD2 | function: protein degradation | PMID 19887642
- K334 ubiquitylation: TLAEAGAkISIMTYS | domain NAD2 | function: protein degradation | PMID 19887642

Protein type: EC 3.5.4.-; Hydrolase; RNA processing; RNA-binding
UniProt: Q9HC16
